MNXR198921: Decaprenylphosphoryl ribose, arabinofuranose isomerization

Reaction: Decaprenylphosphoryl-beta-D-arabinofuranose (MNXM1372588) = Decaprenylphosphoryl-beta-D-5-ribose (MNXM92250)
Not balanced or not checked.
Compounds:
- Decaprenylphosphoryl-beta-D-arabinofuranose (MNXM1372588; biggM:decda_tb)
- Decaprenylphosphoryl-beta-D-5-ribose (MNXM92250; biggM:decdr_tb)

The same reaction in each source database:
- BiGG DCPE (Decaprenylphosphoryl ribose, arabinofuranose isomerization): Decaprenylphosphoryl-beta-D-arabinofuranose = Decaprenylphosphoryl-beta-D-5-ribose
